16-hydroxy-hentriaconta-3,6,9,12,19,22,25,28-octaene-15-oyl-CoA (cpd24245) in ModelSEED biochemistry

formula C53H78N7O18P3S, charge -4, mass 1229.0; SMILES CC/C=C\C/C=C\C/C=C\C/C=C\CCC(O)C(C/C=C\C/C=C\C/C=C\C/C=C\CC)C(=O)SCCNC(=O)CCNC(=O)[C@H](O)C(C)(C)COP(=O)([O-])OP(=O)([O-])OC[C@H]1O[C@@H](n2cnc3c(N)ncnc32)[C@H](O)[C@@H]1OP(=O)([O-])[O-]; InChIKey NNHHXZALCNYLSZ-KHRIRXQQSA-J

MetaCyc CPD-14245

Consumed in:
- 16-hydroxy-hentriaconta-3,6,9,12,19,22,25,28-octaene-15-oyl-CoA => CoA + CO2 + 3,6,9,12,15,19,22,25,28-hentriacontanonaene (rxn23504, EC 1.3.1.-)
- NADP + 16-hydroxy-hentriaconta-3,6,9,12,19,22,25,28-octaene-15-oyl-CoA <=> NADPH + H+ + hentriaconta-3,6,9,12,19,22,25,28-octaene-16-one-15-oyl-CoA (rxn23509, EC 1.1.1.-)